Irani2015 - Genome-scale metabolic model of P.pastoris N-glycosylation (BioModels BIOMD0000001096): Oxidative phosphorylation
Organism: Komagataella pastoris
14 reactions and 114 genes.

- ATP_C10H16N5O13P3 + H2O_H2O -> ADP_C10H15N5O10P2 + Orthophosphate_H3O4P in the cytosol. ATPase, encoded by (PAS_chr3_0342) or (PAS_chr1-3_0195) or (PAS_chr1-1_0002) or (PAS_chr1-1_0054) or (PAS_chr1-1_0079) or (PAS_chr1-1_0114) or (PAS_chr1-1_0117) or (PAS_chr1-1_0299) or (PAS_chr1-1_0428) or (PAS_chr1-4_0233) or (PAS_chr1-4_0519) or (PAS_chr2-1_0011) or (PAS_chr2-1_0807) or (PAS_chr2-1_0057) or (PAS_chr2-1_0813) or (PAS_chr2-1_0710) or (PAS_chr2-1_0756) or (PAS_chr3_0342) or (PAS_chr3_0731) or (PAS_chr3_0881) or (PAS_chr3_0918) or (PAS_chr3_1006) or (PAS_chr3_1091) or (PAS_chr4_0736 and PAS_chr4_0731 and PAS_chr4_0226 and PAS_chr4_0300 and PAS_chr4_0387) or (PAS_chr4_0419 and PAS_chr4_0732).
- ATP_C10H16N5O13P3 + H2O_H2O -> ADP_C10H15N5O10P2 + Orthophosphate_H3O4P in the golgi. ATPase, encoded by (PAS_chr1-4_0325) or (PAS_chr4_0662).
- ATP_C10H16N5O13P3 + H2O_H2O -> ADP_C10H15N5O10P2 + Orthophosphate_H3O4P in the cytosol. ATPase, encoded by (PAS_chr1-1_0087) or (PAS_chr1-1_0187) or (PAS_chr1-4_0051) or (PAS_chr1-4_0118) or (PAS_FragB_0039) or (PAS_chr2-2_0287) or (PAS_chr2-2_0128) or (PAS_chr3_0219) or (PAS_chr3_0224) or (PAS_chr3_0496) or (PAS_chr3_0545) or (PAS_chr4_0109) or (PAS_chr4_0143) or (PAS_chr4_0241) or (PAS_chr4_0279) or (PAS_chr4_0405) or (PAS_chr4_0552).
- ATP_C10H16N5O13P3 + H2O_H2O -> ADP_C10H15N5O10P2 + Orthophosphate_H3O4P in the ER. ATPase, encoded by (PAS_chr2-1_0140) or (PAS_chr3_0230) or (PAS_chr3_0368) or (PAS_FragD_0026).
- ATP_C10H16N5O13P3 [vacuole] + H2O_H2O [vacuole] + 3 H+_H [vacuole] -> 2 H+_H [cytosol] + ADP_C10H15N5O10P2 [vacuole] + Orthophosphate_H3O4P [vacuole]. ATP phosphohydrolase (H+/K+-exchanging), encoded by PAS_chr3_0704 and PAS_chr4_0990 and PAS_chr1-1_0195 and PAS_chr3_1236 and PAS_chr2-1_0687 and PAS_c131_0021 and PAS_chr3_1040 and PAS_chr1-3_0066 and PAS_chr2-2_0227 and PAS_chr4_0255 and PAS_chr4_0674 and PAS_chr1-1_0309 and PAS_chr2-1_0246.
- 2 H+_H [cytosol] + ADP_C10H15N5O10P2 [mitochondrion] + Orthophosphate_H3O4P [mitochondrion] -> 3 H+_H [mitochondrion] + ATP_C10H16N5O13P3 [mitochondrion] + H2O_H2O [mitochondrion]. ATP phosphohydrolase (H+/K+-exchanging), encoded by PAS_chr1-1_0191 and PAS_chr1-1_0484 and PAS_chr1-4_0445 and PAS_chr1-4_0465 and PAS_chr2-1_0612 and PAS_chr2-2_0165 and PAS_chr3_0460 and PAS_chr3_1236 and PAS_chr3_1236 and PAS_chr4_0990.
- 2 Ferricytochrome c_C42H44FeN8O8S2R4 [mitochondrion] + 2 H+_H [mitochondrion] + Ubiquinol_C14H20O4(C5H8)n [mitochondrion] -> 2 H+_H [cytosol] + 2 Ferrocytochrome c_C42H44FeN8O8S2R4 [mitochondrion] + Ubiquinone_C14H18O4(C5H8)n [mitochondrion]. Ubiquinol:ferricytochrome-c oxidoreductase, encoded by PAS_chr2-1_0850 and PAS_chr1-1_0322 and PAS_chr1-1_0322 and PAS_chr1-4_0313.
- 4 Ferrocytochrome c_C42H44FeN8O8S2R4 [mitochondrion] + 8 H+_H [mitochondrion] + Oxygen_O2 [mitochondrion] -> 4 H+_H [cytosol] + 4 Ferricytochrome c_C42H44FeN8O8S2R4 [mitochondrion] + 2 H2O_H2O [mitochondrion]. Ferrocytochrome-c:oxygen oxidoreductase, encoded by PAS_chr3_0824 and PAS_chr3_0615 and PAS_chr2-1_0363 and PAS_chr4_0422 and PAS_chr2-2_0266 and PAS_chr2-1_0115 and PAS_chr2-1_0226 and PAS_chr2-1_0344 and PAS_chr2-2_0092 and PAS_chr3_0428 and PAS_chr3_0745 and PAS_chr4_0449 and PAS_chr4_0744.
- ATP_C10H16N5O13P3 + H2O_H2O -> ADP_C10H15N5O10P2 + Orthophosphate_H3O4P in the mitochondrion. ATPase, encoded by (PAS_chr3_0365) or (PAS_chr3_0402).
- H2O_H2O + Diphosphate_H4O7P2 -> H+_H + 2 Orthophosphate_H3O4P in the mitochondrion. diphosphate phosphohydrolase, encoded by PAS_chr1-3_0070.
- H+_H + NADH_C21H29N7O14P2 + Ubiquinone_C14H18O4(C5H8)n -> NAD+_C21H27N7O14P2 + Ubiquinol_C14H20O4(C5H8)n in the mitochondrion. NADH:ubiquinone oxidoreductase, encoded by PAS_chr2-1_0456 and PAS_chr3_0808 and PAS_chr4_0120 and PAS_chr2-2_0366 and PAS_chr2-2_0235 and PAS_chr3_0585 and PAS_chr3_0619 and PAS_chr2-2_0462 and PAS_chr2-1_0359 and PAS_chr1-4_0575 and PAS_chr1-4_0371 and PAS_chr4_0535 and PAS_chr4_0355 and PAS_chr3_1188 and PAS_chr4_0142 and PAS_chr1-4_0039.
- 2 H+_H + Ubiquinol_C14H20O4(C5H8)n + 0.5 Oxygen_O2 -> H2O_H2O + Ubiquinone_C14H18O4(C5H8)n in the mitochondrion. Alternative oxidase, encoded by PAS_chr3_0408.
- FADH2_C27H35N9O15P2 + Ubiquinone_C14H18O4(C5H8)n -> FAD_C27H33N9O15P2 + Ubiquinol_C14H20O4(C5H8)n in the mitochondrion. Succinate reductase, encoded by PAS_chr3_1111 and PAS_chr2-2_0283 and PAS_chr4_0733 and PAS_chr1-4_0487 and PAS_chr3_0424.
- Succinate_C4H6O4 + FAD_C27H33N9O15P2 <-> Fumarate_C4H4O4 + FADH2_C27H35N9O15P2 in the mitochondrion. Succinate reductase, encoded by PAS_chr3_0225.